PSMC1: innate immunity interactions
Curated in InnateDB. Organism: Homo sapiens.

- APP physically associates with PSMC1 (physical association). protein array, PMID 21832049
- GRK5 physically associates with PSMC1 (physical association). pull down, epithelial cell, breast adenocarcinoma cell line, PMID 22952844